# Hoxa1, homeobox A1 (Mus musculus)

Lipid-related gene in the LIPID MAPS Proteome Database (LMP006267). Gene ID 15394. UniProt Q8BNI8.

Synonyms: ERA1; Hox-1.6
Map Location: 6 B3 6 25.4 cM
Similarity: Contains homeobox DNA-binding domain.
Subcellular Location: Nucleus .
GO function: sequence-specific DNA binding (IEA)
GO process: abducens nerve formation (IEA); anatomical structure formation involved in morphogenesis (IGI); anatomical structure morphogenesis (IGI); anterior/posterior pattern specification (IMP); artery morphogenesis (IEA); cellular response to retinoic acid (IDA); central nervous system neuron differentiation (IMP); cochlea morphogenesis (IEA); cognition (IEA); embryonic neurocranium morphogenesis (IEA); facial nerve structural organization (IGI); facial nucleus development (IMP); hindbrain development (IMP); inner ear morphogenesis (IMP); motor neuron axon guidance (IGI); nervous system development (IMP); neuromuscular process (IEA); optokinetic behavior (IEA); outer ear morphogenesis (IEA); positive regulation of transcription from RNA polymerase II promoter (IDA); regulation of behavior (IEA); regulation of transcription from RNA polymerase II promoter (IDA); rhombomere 3 development (IMP); rhombomere 4 development (IMP); rhombomere 5 development (IMP); semicircular canal formation (IEA); sensory perception of sound (IEA)
GO component: ellCnucleus (IEA)
Domains: Homeobox, conserved site; Homeobox domain; Homeobox_metazoa; Homeodomain-like